superpathway of aspartate and asparagine biosynthesis

Organism: Arabidopsis thaliana
Source: AraCyc 15.0

Steps:
[L-aspartate biosynthesis]
1. oxaloacetate + L-glutamate <=> L-aspartate + 2-oxoglutarate (EC 2.6.1.1; ASPAMINOTRANS-RXN)
   enzyme: aspartate transaminase, encoded by ACS10 (AT1G62960.1), ACS12 (AT5G51690.1); evidence: experimental, PMID 12968022
   enzyme: aspartate transaminase, encoded by ASP2 (AT5G19550.1); Km L-aspartate 1380 µM, 2-oxoglutarate 100 µM, L-glutamate 12800 µM, oxaloacetate 27 µM; located in cytosol; evidence: experimental, PMID 9535706. Note: Recombinant proteins of ASP1, ASP2 and ASP5 have been purified and characterized for biochemical properties. They share similar kinetic parameters.   Aspartate aminotransferase catalyzes a reversible reaction. For all three isoenzymes, the ratio of the maximal velocity of glutamate formation to aspartate formation is less than one.
   enzyme: aspartate transaminase, encoded by AT2G22250.2; located in plastid; evidence: computational
   enzyme: aspartate transaminase, encoded by ASP1 (AT2G30970.1); Km L-aspartate 3000 µM, 2-oxoglutarate 260 µM, L-glutamate 8150 µM, oxaloacetate 38 µM; located in mitochondrion; evidence: experimental, PMID 9535706. Note: Recombinant proteins of ASP1, ASP2 and ASP5 have been purified and characterized for biochemical properties. They share similar kinetic parameters.   Aspartate aminotransferase catalyzes a reversible reaction. For all three isoenzymes, the ratio of the maximal velocity of glutamate formation to aspartate formation is less than one.
   enzyme: aspartate transaminase, encoded by AT1G62800.2; evidence: computational, experimental, PMID 15465053
   enzyme: aspartate transaminase, encoded by ASP3 (AT5G11520.1); evidence: computational
   enzyme: aspartate transaminase, encoded by ASP5 (AT4G31990.3); Km oxaloacetate 20 µM, L-glutamate 11600 µM, 2-oxoglutarate 90 µM, L-aspartate 2850 µM; located in plastid; evidence: experimental, PMID 9535706. Note: Recombinant proteins of ASP1, ASP2 and ASP5 have been purified and characterized for biochemical properties. They share similar kinetic parameters.   Aspartate aminotransferase catalyzes a reversible reaction. For all three isoenzymes, the ratio of the maximal velocity of glutamate formation to aspartate formation is less than one.
[L-asparagine biosynthesis I]
2. H2O + L-glutamine + L-aspartate + ATP => H+ + L-glutamate + L-asparagine + diphosphate + AMP (EC 6.3.5.4; ASNSYNB-RXN)
   enzyme: asparagine synthase (glutamine-hydrolyzing), encoded by ASN1 (AT3G47340.1); evidence: experimental, PMID 9881155
   enzyme: asparagine synthase (glutamine-hydrolyzing), encoded by ASN2 (AT5G65010.2), ASN3 (AT5G10240.1); evidence: computational, experimental, PMID 9881155
   enzyme: asparagine synthase (glutamine-hydrolysing), encoded by AT2G03667.1; evidence: computational
[L-asparagine degradation I]
3. L-asparagine + H2O => L-aspartate + ammonium (EC 3.5.1.38, 3.5.1.1; ASPARAGHYD-RXN)
   enzyme: asparaginase, encoded by AT4G00590.1; evidence: computational
   enzyme: asparaginase, encoded by AT5G08100.1, AT3G16150.1; evidence: computational, experimental, PMID 16705405

Genes (16): ACS10, ASP2, AAT, ASP1, ASP4, ASP3, ASP5, ACS12, ASN1, ASN2, ASN3, AT2G03667, AT4G00590, ASPGA1, ASPGB1, NIT4

Identifier: ASPASN-ARA-PWY
Synonyms: interconversion of aspartate and asparagine
Pathway class: Amino Acid Biosynthesis
Sub-pathways: L-asparagine biosynthesis I; L-aspartate biosynthesis
Evidence: experimental
References: PMID 12068109, 9881155
